TRA2A (transformer 2 alpha homolog (Drosophila))
Signalling relations curated in SPIKE. Organism: Homo sapiens.

Interacts with: YWHAG [PMID 15324660]